# Vinorine
KEGG compound C11807

## Properties
  Formula: C21H22N2O2
  Exact mass: 334.1681
  Mol weight: 334.41

## Reactions
  Acetyl-CoA + 16-Epivellosimine <=> CoA + Vinorine (R05876, EC 2.3.1.160)
  Vinorine + [Reduced NADPH---hemoprotein reductase] + Oxygen <=> Vomilenine + [Oxidized NADPH---hemoprotein reductase] + H2O (R05877, EC 1.14.14.104)

## Pathways
  Indole alkaloid biosynthesis (map00901)
  Metabolic pathways (map01100)
  Biosynthesis of secondary metabolites (map01110)

## Modules
  Ajmaline biosynthesis, geissoschizine => ajmaline (M00979)

## Classification
  Phytochemical compounds > Alkaloids > Alkaloids derived from tryptophan and anthranilic acid > Indole alkaloids

## Cross-references
  PubChem: 13971
  ChEBI: 16791
  KNApSAcK: C00024291 C00024313
  NIKKAJI: J696.386B
